UROS (Homo sapiens): relations recorded in Comparative Toxicogenomics Database
Gene-to-gene relations here were derived automatically, often by joining two papers through a shared chemical. They need not mean that one gene acts on the other.

UROS is affected by CGP 52608 [PMID 28238834]; all-trans-retinoic acid [PMID 15498508]; atrazine [PMID 22378314]; carbamazepine [PMID 25979313]; cisplatin [PMID 27392435]; cobalt dichloride [PMID 19320972, 19376846]; copper(II) sulfate [PMID 19549813]; cyclosporin A [PMID 20106945, 25562108]; isobutanol [PMID 29432896]; methylmercury chloride [PMID 28001369]; paracetamol [PMID 25704631, 33387578]; silicon dioxide [PMID 25351596]; sunitinib [PMID 31533062]; tamibarotene [PMID 15498508]; valproic acid [PMID 23179753, 25979313, 27188386, 28001369, 29154799].
UROS is in a complex with RORA.